# Lymphocryptovirus DNA primase
KEGG ortholog K25244
Symbol: BSLF1
EC: 2.7.7.-

Pathways:
  Viral replication (map03240)

Functional classification:
  KEGG Orthology (KO) > Brite Hierarchies > Viral protein families > Viral proteins
  Viral proteins > dsDNA viruses > Epstein-Barr virus (Human herpesvirus 4)

Cross-references:
  GO: 0003896

References:
  Thierry E et al. Production and characterisation of Epstein-Barr virus helicase-primase complex and its accessory protein BBLF2/3. Virus Genes 51:171-81 (2015) doi:10.1007/s11262-015-1233-6
